3,6-dichloropyridine-2,5-dione (cpd32904) in ModelSEED biochemistry

formula C5HCl2NO2, charge 0, mass 177.974; SMILES O=C1C=C(Cl)C(=O)N=C1Cl; InChIKey NJDNYRDNVPDTJX-UHFFFAOYSA-N

MetaCyc CPD-16809; ChEBI 144868

Formed in:
- 2 H+ + Cl- + 3-chloro-6-hydroxypyridine-2,5-dione => H2O + 3,6-dichloropyridine-2,5-dione (rxn40689)
- O2 + FADH2 + 2,3,5-trichloro-6-hydroxypyridine => H2O + FAD + Cl- + 3,6-dichloropyridine-2,5-dione (rxn40884)
- O2 + FADH2 + 3,5,6-trichloro-2(1H)-pyridinone => H2O + FAD + Cl- + 3,6-dichloropyridine-2,5-dione (rxn49468)
- FAD + H+ + 3,6-dichloropyridine-2,5-diol <=> FADH2 + 3,6-dichloropyridine-2,5-dione (rxn57142)